Data on one enzyme class from the literature (BRENDA) (part 8 of 9)
Reaction: Transfers a segment of a (1->4)-alpha-D-glucan chain to a primary hydroxy group in a similar glucan chain

Cloning (continued):
- gene nbrc_glgB1, functional recombinant expression of N-terminally His-tagged isozyme BE1 in Escherichia coli; Cyanobacterium sp. [Suzuki 2015]
- gene nbrc_glgB2, functional recombinant expression of His-tagged isozyme BE2 in Escherichia coli; Cyanobacterium sp. [Suzuki 2015]
- gene nbrc_glgB3, functional recombinant expression of His-tagged isozyme BE3 in Escherichia coli; Cyanobacterium sp. [Suzuki 2015]
- gene RmGBE, DNA and amino acid sequence determination and analysis, sequence comparisons, recombinant expression of N-terminally His-tagged enzyme in Escherichia coli strain BL21; Rhizomucor miehei [Wu 2014]
- gene SBE I, DNA and amino acid sequence determination and analysis of SBE I from two accessions, Y59 and Y63, genetic structure, sequence comparisons and phylogenetic analysis, enzyme expression analysis by real-time quantitative PCR; Triticum monococcum [Wang 2015]
- gene Sbe2a, recombinant expression of N-terminally His6-tagged wild-type and mutant enzymes in Escherichia coli strain BL21(DE3)pLysS; Zea mays [Li 2015]
- gene TcGBE, recombinant expression in Escherichia coli strain BL21(DE3); Thermomonospora curvata [Fan 2016]
- isoenzymes PySBE1 and PySBE2, expression in Escherichia coli; Phaseolus vulgaris [Hamada 2001]
- isolation and characterization of a starch-branching enzymes IIa cDNA; Zea mays [Gao 1997]
- isolation of a cDNA encoding a granule-bound 152-kilodalton starch-branching enzyme, a non-full-length cDNA clone; Triticum aestivum [Baga 2000]
- isolation of wheat SBE IIb cDNA; Triticum aestivum [Regina 2005]
- overexpression in Escherichia coli BL21; Oryza sativa [Vu 2008]
- recombinant expression of His-tagged isozymes rBE2 and rBE3 in Escherichia coli strain BL21(DE3) and in strain DELTAglgCAP with BL21(DE3) background; Arabidopsis thaliana [Brust 2014]
- recombinant expression of wild-type and mutant enzymes; Zea mays [Makhmoudova 2014]
- recombinant overexpression of endogenaous enzyme SBEII in Solanum tuberosum. A complete cDNA of potato SBEII is unable to be propagated in Escherichia coli, therefore a complete but hybrid SBEII intragene containing a single intron to prevent bacterial translation is assembled from cDNA and genomic DNA fragments; Solanum tuberosum [Brummell 2015]
- the barley clone encodes the complete mature SBEI but is truncated by approximately 150 bases at the 5'-end; Hordeum vulgare [Mutisya 2003]
- the gene encoding the branching enzyme from Anaerobranca gottschalkii is fused with a twin arginine translocation protein secretory-pathway-dependent siganl sequence from Escherichia coli and expressed in Staphylococcus carnosus; Anaerobranca gottschalkii [Thiemann 2006]
- transformed to Agrobacterium tumefaciens EHA 105, generation of transgenic Oryza sativa, expression in Escherichia coli AD494; Parachlorella kessleri [Sawada 2009]
- two closely related cDNAs encode starch branching enzyme from Arabidopsis thaliana; Arabidopsis thaliana [Fisher 1996]
- wild-type and mutant enzymes R384A, R384S, R384Q, E384E and R384K; Zea mays [Libessart 1998]

Purification:
- 2 isozymes; Oryza sativa, Zea mays [Nakamura 1992, Boyer 1978]
- 25.4fold after immobilized metal-ion affinity chromatography; Vigna radiata [Ko 2009]
- 3.45fold after Ni-NTA affinity chromatography; Synechocystis sp. PCC 6803 [Lee 2008b]
- 4 isozymes; Sorghum bicolor [Boyer 1985]
- about 19.0 to 101.9fold after Sephacryl S-200 gel filtration and Q2-sepharose anion exchange chromatography; Vigna radiata [Ko 2008]
- ammonium sulfate, Q-Sepharose column, ultrafiltration, gel filtration with Superdex 200 column, native polyacrylamide gel elektrophoresis; Rhodothermus marinus [Yoon 2008]
- anion exchange chromatography; Oryza sativa [Akasaka 2009]
- anion exchange column and hydrophobic column; Thermococcus kodakarensis [Murakami 2006]
- chimeric and N-terminal truncated enzymes: DEAE-Sepharose Cl6B column, Bio-Gel P-200 and Gigapite column all at 4°C and pH 7.5. Site-directed mutant enzymes: chelating Sepharose FF column and DEAE-Sepharose CL-6B column, all at 4°C.; Phaseolus vulgaris [Hamada 2007]
- chimeric enzymes; Phaseolus vulgaris [Ito 2004]
- chimeric enzymes expressed in E. coli; Zea mays [Kuriki 1997]
- Gossypium sp. [Chang 1983]
- His tag affinity chromatography; Deinococcus geothermalis, Deinococcus radiodurans [Palomo 2009]
- His Trap column chromatography; Vibrio vulnificus [Li 2019]
- His-tag affinity column chromatography; Streptococcus mutans [Kim 2008]
- HisTrap column chromatography; Parageobacillus thermoglucosidasius, Geobacillus mahadia [Ban 2020b, Mohtar 2016]
- HiTrap ANX column chromatography; Parageobacillus thermoglucosidasius [Ban 2018]
- HiTrap ANX column chromatography and HiTrap phenyl column chromatography; Parageobacillus thermoglucosidasius [Ban 2020a]
- HiTrap chelating column chromatography; Parageobacillus thermoglucosidasius [Liu 2017b]
- HiTrap column chromatography and Superdex S200 gel filtration; Parageobacillus thermoglucosidasius [Liu 2017a]
- HiTrap phenyl column chromatography and HiTrap ANX column chromatography; Parageobacillus thermoglucosidasius [Ban 2017]
- HitrapQ HP anion exchange column; Oryza sativa, Parachlorella kessleri [Sawada 2009]
- isoform QEIIf; Ipomoea batatas [Nakayama 1994]
- isoform RBE 4; Oryza sativa [Mizuno 2001]
- large scale purification from white potato tuber; Solanum tuberosum [Mukerjea 2010]
- Ni-NTA agarose column chromatography; Pyrococcus horikoshii, Caldicellulosiruptor bescii [Park 2019]
- Ni-NTA column chromatography; Paenibacillus sp. SSG-1 [Xu 2016]
- Ni-NTA resin chelating column chromatography; Rhodothermus marinus [Wang 2019]
- Ni2+-NTA affinity column and Q-Sepharose column; Mycobacterium tuberculosis [Garg 2007]
- partial; Triticum aestivum [Morell 1997]
- partial, 800000 Da enzyme form; Solanum tuberosum [Khoshnoodi 1996]
- Phenyl Sepharose 6 Fast Flow column and Superdex 200 gel filtration column; Anaerobranca gottschalkii [Thiemann 2006]
- Q-sepharose chromatography; Oryza sativa [Vu 2008]
- recombinant enzyme from Escherichia coli strain BL21(DE3); Thermomonospora curvata [Fan 2016]
- recombinant His-tagged isozyme BE1 from Escherichia coli by nickel affinity chromatography, gel filtration, and ultrafiltration; Cyanobacterium sp. [Suzuki 2015]
- recombinant His-tagged isozyme BE2 from Escherichia coli by nickel affinity chromatography, gel filtration, and ultrafiltration; Cyanobacterium sp. [Suzuki 2015]
- recombinant His-tagged isozyme BE3 from Escherichia coli by nickel affinity chromatography, gel filtration, and ultrafiltration; Cyanobacterium sp. [Suzuki 2015]
- recombinant His-tagged isozymes rBE2 and rBE3 from Escherichia coli strains by nickel affinity chromatography; Arabidopsis thaliana [Brust 2014]
- recombinant N-terminally His-tagged enzyme from Escherichia coli strain BL21 by nickel affinity chromatography; Rhizomucor miehei [Wu 2014]
- recombinant N-terminally His6-tagged wild-type and mutant enzymes from Escherichia coli strain BL21(DE3)pLysS by nickel affinity chromatography; Zea mays [Li 2015]
- wild-type and mutant enzymes R384A, R384S, R384Q, E384E and R384K; Zea mays [Libessart 1998]
- wild-type and truncation mutants; Escherichia coli [Devillers 2003]

Renaturation:
- unfolding equilibrium is a two-state process with no intermediates; Thermococcus kodakarensis [Santos 2011]

Application:
- biotechnology (RNAi technology is applied to suppress the expression of starch branching enzyme IIa and IIb and to increase amylose content in maize endosperm, and stably inherit high-amylose maize lines); Zea mays [Zhao 2015]
- biotechnology (RNAi technology is applied to suppress the expression of starch branching enzyme IIa and IIb and to increase amylose content in maize endosperm, and stably inherit high-amylose maize lines. Transgenic maize lines with amylose content of up to 55.89% are produced, which avoid the significant decreases in starch content and grain yield that occur in high-amylose starch branching enzyme IIb gene mutant); Zea mays [Zhao 2015]
- drug development (small molecules with diverse scaffolds but similar three-dimensional structures show a similar biological effect. Deriving scaffolds from docking and similarity search is a successful design strategy for difficult targets); Mycobacterium tuberculosis [Dkhar 2015]
- food industry (addition of RmGBE to wheat bread results in a 26% increase in specific volume and a 38% decrease in crumb firmness in comparison with the control. Besides, the retrogradation of bread is significantly retarded along with the enzyme reaction. These properties make RmGBE highly useful in the food and starch industries); Rhizomucor miehei [Wu 2014]
- food industry (addition of enzyme to wheat bread increases specific volume and decreases crumb firmness during bread storage. In addition, the enzyme can significantly retard the retrogradation and improve the quality of bread); Paenibacillus sp. SSG-1 [Xu 2016]
- food industry (analyzation and characterization of reaction products of branching enzymes from different sources for starch processing to synthesize the food ingredient, highly branched cyclic dextrin); Geobacillus stearothermophilus [Takata 2010]
- food industry (analyzation and characterization of reaction products of branching enzymes from different sources for starch processing to synthesize the food ingredient, highly branched cyclic dextrin. The amount of short chains with a degree of polymerization of 6-8 is signifi cantly increased in the product of Bacillus cereus); Bacillus cereus [Takata 2010]
- food industry (analyzation and characterization of reaction products of branching enzymes from different sources for starch processing to synthesize the food ingredient, highly branched cyclic dextrin. The amount of short chains with a degree of polymerization of 6-8 is significantly increased in the product of Phaseolus vulgaris); Phaseolus vulgaris [Takata 2010]
- food industry (enzyme treatment reduces the rate of starch retrogradation); Parageobacillus thermoglucosidasius [Li 2016]
- food industry (involved in the synthesis of highly-branched cyclic dextrin, a dextrin food ingredient); Geobacillus stearothermophilus [Choi 2009b]
- food industry (production of food ingredients); Geobacillus stearothermophilus, Aquifex aeolicus [Choi 2009a]
- food industry (starch processiong to synthesize a food ingredient, highly branched cyclic dextrin); Geobacillus stearothermophilus [Takata 2010]
- medicine (defining the molecular basis of equine glycogen storage disease IV will allow for accurate DNA testing and the ability to prevent occurence of this disease affecting American Quarter Horses and related breeds. A C to A substitution at base 102 results in a tyrosine (Y) to stop (X) mutation in codon 34 of exon of exon 1. All 11 affected foals are homozygous for the X34 allele, all 16 control horses are homozygous for the Y34 allele); Equus caballus [Ward 2004]
- nutrition (cooking and textural characteristics of rice depend not only on the ratio of amylose, but also on the degree of amylopectin branching. Short chains of glucose with a degree of polymerization (DP)of 69 inhibit retrogradation. In vivo modification of starches using genetic engineering holds potential for both enhancing nutritional qualities and for obviating post-harvest modifications often necessary for utilization of this complex carbohydrate); Escherichia coli [Kim 2005]
- nutrition (production of very-high-amylose potato starch by simultaneous inhibition of SBE A and SBE B to a level of less than 1% using an antisense construct); Solanum tuberosum [Schwall 2000]

Enzyme: EC 2.4.1.18: 1,4-alpha-glucan branching enzyme.
Names used:
- (1-4)-alpha-D-glucan:(1-4)-alpha-D-glucan 6-alpha-D-[(1-4)-alpha-D-glucano]-transferase; Phaseolus vulgaris, Geobacillus stearothermophilus, Bacillus cereus [Takata 2010]
- 1,4-alpha-glucan branching enzyme; Deinococcus geothermalis, Deinococcus radiodurans, Geobacillus stearothermophilus, Aquifex aeolicus [Palomo 2009, Choi 2009a, Choi 2009b]
- 1,4-alpha-glucan branching enzyme 1; Mus musculus, Homo sapiens [Zhao 2004]
- AGBE; Drosophila melanogaster [Huynh 2019]
- alpha-1,4->alpha-1,6-glycosyltransferase; Rhodothermus marinus [Jensen 2013]
- alpha-1,4-glucan branching enzyme; Streptococcus mutans [Kim 2008]
- alpha-glucan branching enzyme; Homo sapiens, Porphyridium purpureum, Parachlorella kessleri, Oryza sativa, Escherichia coli, Synechococcus elongatus [Sawada 2014]
- amylo-(1,4->1,6)-transglycosylase; Pyrococcus horikoshii, Caldicellulosiruptor bescii [Park 2019]
- BBE; Bacillus subtilis [Lee 2008a]
- BE; Phaseolus vulgaris, Geobacillus stearothermophilus, Bacillus cereus, Bacillus subtilis subsp. subtilis str. 168, Vigna radiata [Takata 2010, Le 2009, Ko 2008, Choi 2009b]
- BE-01; Geobacillus stearothermophilus [Choi 2009a]
- BE-02; Aquifex aeolicus [Choi 2009a]
- BE-II; Parachlorella kessleri [Sawada 2014]
- BE1; Arabidopsis thaliana, Porphyridium purpureum, Cyanobacterium sp. [Dumez 2006, Sawada 2014, Suzuki 2015]
- BE1 (a gene putatively encoding an isoform of a starch-branching enzyme in Arabidopsis thaliana genome. AGI Gene Identification: At3g20440. The protein corresponding to the BE1 gene contains a predicted chloroplast-targeting peptide of 49 amino acids. The sequence homology between BE1 and both BE2 and BE3 is 28% and 27% amino acid identity, respectively.); Arabidopsis thaliana [Dumez 2006]
- BE2; Arabidopsis thaliana, Porphyridium purpureum, Cyanobacterium sp. [Dumez 2006, Sawada 2014, Suzuki 2015]
- BE2 (a gene putatively encoding an isoform of a starch-branching enzyme in Arabidopsis thaliana genome. AGI Gene Identification: At5g03650. The protein corresponding to the BE2 gene contains a predicted chloroplast-targeting peptide of 61 amino acids. BE2 and BE3 are two highly conserved proteins with over 75% amino acid identity.); Arabidopsis thaliana [Dumez 2006]
- BE3; Arabidopsis thaliana, Cyanobacterium sp. [Dumez 2006, Suzuki 2015]
- BE3 (a gene putatively encoding an isoform of a starch-branching enzyme in Arabidopsis thaliana genome. AGI Gene Identification: At2g36390. The protein corresponding to the BE3 gene contains a predicted chloroplast-targeting peptide of 37 amino acids. BE2 and BE3 are two highly conserved proteins with over 75% amino acid identity.); Arabidopsis thaliana [Dumez 2006]
- BEI; Oryza sativa [Vu 2008, Akasaka 2009, Sawada 2014, Nakamura 2014]
- BEII; Parachlorella kessleri [Sawada 2009]
- BEIIa; Oryza sativa [Sawada 2009, Sawada 2014, Nakamura 2014]
- BEIIb; Oryza sativa [Sawada 2009, Sawada 2014, Nakamura 2014]
- BGE; Synechocystis sp. PCC 6803 [Lee 2008b]
- branching enzyme; Rhodothermus marinus, Escherichia coli [Jensen 2013, Feng 2015]
- ChlBE; Parachlorella kessleri [Sawada 2014]
- Dg GBE; Deinococcus geothermalis [Palomo 2009, Van Der Vlist 2008]
- Dr GBE; Deinococcus radiodurans [Palomo 2009]
- full-length starch branching enzyme II; Vigna radiata [Ko 2009]
- GBE; Escherichia coli, Culex pipiens pallens, Vibrio vulnificus, Rhizomucor miehei, Parageobacillus thermoglucosidasius, Paenibacillus sp. SSG-1, Pyrococcus horikoshii, Caldicellulosiruptor bescii, Frankia casuarinae, Burkholderia thailandensis, Streptomyces avermitilis, Bacillus subtilis, Rhodothermus marinus, Geobacillus mahadia [Devillers 2003, Xu 2008, Jo 2015, Wu 2014, Ban 2020a, Li 2016, Ban 2020b, Xu 2016, Park 2019, Wang 2018, Ban 2017, Ban 2018, Xin 2019, Li 2019, Liu 2017a, Liu 2017b, Mohtar 2016, Wang 2019]
- GBE1; Felis catus, Mus musculus, Homo sapiens [Fyfe 1997, Zhao 2004]
- GBE1 enzyme; Equus caballus [Ward 2004]
- GH13 GBE; Deinococcus geothermalis, Deinococcus radiodurans [Palomo 2009]
- GH57-type glycogen branching enzyme; Pyrococcus horikoshii OT3 [Na 2017]
- GlgB; Mycobacterium tuberculosis, Escherichia coli, Frankia casuarinae, Burkholderia thailandensis, Streptomyces avermitilis, Bacillus subtilis, Geobacillus mahadia, Streptomyces coelicolor [Pal 2010, Dkhar 2015, Boyer 2016, Wang 2018, Mohtar 2016, Rashid 2016]
- GlgB (glycogen branching enzyme); Mycobacterium tuberculosis [Garg 2007]
- glucan transferase; Phaseolus vulgaris, Geobacillus stearothermophilus, Bacillus cereus [Takata 2010]
- glycogen branching enzyme; Dickeya chrysanthemi, Deinococcus geothermalis, Deinococcus radiodurans, Streptococcus mutans, Synechocystis sp. PCC 6803, Culex pipiens pallens, Vibrio vulnificus, Rhizomucor miehei, Escherichia coli, Thermomonospora curvata, Paenibacillus sp. SSG-1, Frankia casuarinae, Burkholderia thailandensis, Streptomyces avermitilis, Bacillus subtilis, Drosophila melanogaster, Geobacillus mahadia, Rhodothermus marinus [Lim 2003, Palomo 2009, Kim 2008, Lee 2008b, Van Der Vlist 2008, Xu 2008, Jo 2015, Wu 2014, Boyer 2016, Fan 2016, Xu 2016, Wang 2018, Li 2019, Huynh 2019, Mohtar 2016, Wang 2019]
- glycogen branching enzyme GBE1; Equus caballus [Ward 2004]
- HosBE; Homo sapiens [Sawada 2014]
- IbSBEI (sweet potato SBEI gene.); Ipomoea batatas [Hamada 2006]
- mSBEIIa; Zea mays [Hernandez 2008]

References:
[Boyer 1985] Boyer, C.D. Soluble starch synthases and starch branching enzymes from developing seeds of sorghum (1985), Phytochemistry, 24, 15-18.
[Nakamura 1992] Nakamura, Y.; Takeichi, T.; Kawaguchi, K.; Yamanouchi, H. Purification of two forms of starch branching enzyme (Q-enzyme) from developing rice endosperm (1992), Physiol. Plant., 84, 329-335.
[Chang 1983] Chang, C.W. Study of alpha-amylase and R-enzyme contaminants in Q-enzyme preparations from cotton leaves (1983), Microchem. J., 28, 363-373.
[Boyer 1978] Boyer, C.D.; Preiss, J. Multiple forms of 1,4-alpha-D-glucan, 1,4-alpha-D-glucan-6-glycosyl transferase from developing Zea mays L. kernels (1978), Carbohydr. Res., 61, 321-334.
[Mizuno 2001] Mizuno, K.; Kobayashi, E.; Tachibana, M.; Kawasaki, T.; Fujimura, T.; Funane, K.; Kobayashi, M.; Baba, T. Characterization of an isoform of rice starch branching enzyme, RBE4, in developing seeds (2001), Plant Cell Physiol., 42, 349-357.
[Libessart 1998] Libessart, N.; Preiss, J. Arginine residue 384 at the catalytic center is important for branching enzyme II from maize endosperm (1998), Arch. Biochem. Biophys., 360, 135-141.
[Morell 1997] Morell, M.K.; Blennow, A.; Kosar-Hashemi, B.; Samuel, M.S. Differential expression and properties of starch-branching enzyme isoforms in developing wheat endosperm (1997), Plant Physiol., 113, 201-208.
[Kuriki 1997] Kuriki, T.; Stewart, D.C.; Preiss, J. Construction of chimeric enzymes out of maize endosperm branching enzymes I and II: activity and properties (1997), J. Biol. Chem., 272, 28999-29004.
[Hamada 2001] Hamada, S.; Nozaki, K.; Ito, H.; Yoshimoto, Y.; Yoshida, H.; Hiraga, S.; Onodera, S.; Honma, M.; Takeda, Y.; Matsui, H. Two starch-branching-enzyme isoforms occur in different fractions of developing seeds of kidney bean (2001), Biochem. J., 359, 23-34.
[Khoshnoodi 1996] Khoshnoodi, J.; Blennow, A.; Ek, B.; Rask, L.; Larsson, H. The multiple forms of starch-branching enzyme I in Solanum tuberosum (1996), Eur. J. Biochem., 242, 148-155.
[Nakayama 1994] Nakayama, S.; Nakamura, Y. Purification and some properties of starch branching enzyme (Q-enzyme) from tuberous root of sweet potato (1994), Physiol. Plant., 91, 763-769.
[Fyfe 1997] Fyfe, J.C.; Kurzhals, R.L.; Henthorn, P.S.; Patterson, D.F. Feline glycogenosis type IV is caused by a complex rearrangement deleting 6 kb of the branching enzyme gene and an exon (1997), Am. J. Hum. Genet., 61, A251.
[Devillers 2003] Devillers, C.H.; Piper, M.E.; Ballicora, M.A.; Preiss, J. Characterization of the branching patterns of glycogen branching enzyme truncated on the N-terminus (2003), Arch. Biochem. Biophys., 418, 34-38.
[Lim 2003] Lim, W.J.; Park, S.R.; Kim, M.K.; An, C.L.; Yun, H.J.; Hong, S.Y.; Kim, E.J.; Shin, E.C.; Lee, S.W.; Lim, Y.P.; Yun, H.D. Cloning and characterization of the glycogen branching enzyme gene existing in tandem with the glycogen debranching enzyme from Pectobacterium chrysanthemi PY35 (2003), Biochem. Biophys. Res. Commun., 300, 93-101.
[Mutisya 2003] Mutisya, J.; Sathish, P.; Sun, C.; Andersson, L.; Ahlandsberg, S.; Baguma, Y.; Palmqvist, S.; Odhiambo, B.; Aman, P.; Jansson, C. Starch branching enzymes in sorghum (Sorghum bicolor) and barley (Hordeum vulgare): comparative analyses of enzyme structure and gene expression (2003), J. Plant Physiol., 160, 921-930.
[Ward 2004] Ward, T.L.; Valberg, S.J.; Adelson, D.L.; Abbey, C.A.; Binns, M.M.; Mickelson, J.R. Glycogen branching enzyme (GBE1) mutation causing equine glycogen storage disease IV (2004), Mamm. Genome, 15, 570-577.
[Schwall 2000] Schwall, G.P.; Safford, R.; Westcott, R.J.; et al. Production of very-high-amylose potato starch by inhibition of SBE A and SBE B (2000), Nat. Biotechnol., 18, 551-554.
[Fisher 1996] Fisher, D.K.; Gao, M.; Kim, K.N.; Boyer, C.D.; Guiltinan, M.J. Two closely related cDNAs encoding starch branching enzyme from Arabidopsis thaliana (1996), Plant Mol. Biol., 30, 97-108.
[Gao 1997] Gao, M.; Fisher, D.K.; Kim, K.N.; Shannon, J.C.; Guiltinan, M.J. Independent genetic control of maize starch-branching enzymes IIa and IIb. Isolation and characterization of a 2a cDNA (1997), Plant Physiol., 114, 69-78.
[Baga 2000] Baga, M.; Nair, R.B.; Repellin, A.; Scoles, G.J.; Chibbar, R. Isolation of a cDNA encoding a granule-bound 152-kilodalton starch-branching enzyme in wheat (2000), Plant Physiol., 124, 253-263.
[Ito 2004] Ito, H.; Hamada, S.; Isono, N.; Yoshizaki, T.; Ueno, H.; Yoshimoto, Y.; Takeda, Y.; Matsui, H. Functional characteristics of C-terminal regions of starch-branching enzymes from developing seeds of kidney bean (Phaseolus vulgaris L.) (2004), Plant Sci., 166, 1149-1158.
[Kim 2005] Kim, W.S.; Kim, J.; Krishnan, H.B.; Nahm, B.H. Expression of Escherichia coli branching enzyme in caryopses of transgenic rice results in amylopectin with an increased degree of branching (2005), Planta, 220, 689-695.
[Regina 2005] Regina, A.; Kosar-Hashemi, B.; Li, Z.; Pedler, A.; Mukai, Y.; Yamamoto, M.; Gale, K.; Sharp, P.J.; Morell, M.K.; Rahman, S. Starch branching enzyme IIb in wheat is expressed at low levels in the endosperm compared to other cereals and encoded at a non-syntenic locus (2005), Planta, 222, 899-909.
[Zhao 2004] Zhao, J.; Chen, H.; Davidson, T.; Kluz, T.; Zhang, Q.; Costa, M. Nickel-induced 1,4-alpha-glucan branching enzyme 1 up-regulation via the hypoxic signaling pathway (2004), Toxicol. Appl. Pharmacol., 196, 404-409.
[Thiemann 2006] Thiemann, V.; Saake, B.; Vollstedt, A.; Schaefer, T.; Puls, J.; Bertoldo, C.; Freudl, R.; Antranikian, G. Heterologous expression and characterization of a novel branching enzyme from the thermoalkaliphilic anaerobic bacterium Anaerobranca gottschalkii (2006), Appl. Microbiol. Biotechnol., 72, 60-71.
[Hamada 2006] Hamada, T.; Kim, S.H.; Shimada, T. Starch-branching enzyme I gene (IbSBEI) from sweet potato (Ipomoea batatas); molecular cloning and expression analysis (2006), Biotechnol. Lett., 28, 1255-1261.
[Murakami 2006] Murakami, T.; Kanai, T.; Takata, H.; Kuriki, T.; Imanaka, T. A novel branching enzyme of the GH-57 family in the hyperthermophilic archaeon Thermococcus kodakaraensis KOD1 (2006), J. Bacteriol., 188, 5915-5924.
[Hamada 2007] Hamada, S.; Ito, H.; Ueno, H.; Takeda, Y.; Matsui, H. The N-terminal region of the starch-branching enzyme from Phaseolus vulgaris L. is essential for optimal catalysis and structural stability (2007), Phytochemistry, 68, 1367-1375.
[Dumez 2006] Dumez, S.; Wattebled, F.; Dauvillee, D.; Delvalle, D.; Planchot, V.; Ball, S.G.; DHulst, C. Mutants of Arabidopsis lacking starch branching enzyme II substitute plastidial starch synthesis by cytoplasmic maltose accumulation (2006), Plant Cell, 18, 2694-2709.
[Garg 2007] Garg, S.K.; Alam, M.S.; Kishan, K.V.; Agrawal, P. Expression and characterization of alpha-(1,4)-glucan branching enzyme Rv1326c of Mycobacterium tuberculosis H37Rv (2007), Protein Expr. Purif., 51, 198-208.
[Lee 2008a] Lee, C.K.; Le, Q.T.; Kim, Y.H.; Shim, J.H.; Lee, S.J.; Park, J.H.; Lee, K.P.; Song, S.H.; Auh, J.H.; Lee, S.J.; Park, K.H. Enzymatic synthesis and properties of highly branched rice starch amylose and amylopectin cluster (2008), J. Agric. Food Chem., 56, 126-131.
[Hernandez 2008] Hernandez, J.M.; Gaborieau, M.; Castignolles, P.; Gidley, M.J.; Myers, A.M.; Gilbert, R.G. Mechanistic investigation of a starch-branching enzyme using hydrodynamic volume SEC analysis (2008), Biomacromolecules, 9, 954-965.
[Palomo 2009] Palomo, M.; Kralj, S.; van der Maarel, M.J.; Dijkhuizen, L. The unique branching patterns of Deinococcus glycogen branching enzymes are determined by their N-terminal domains (2009), Appl. Environ. Microbiol., 75, 1355-1362.
[Takata 2010] Takata, H.; Akiyama, T.; Kajiura, H.; Kakutani, R.; Furuyashiki, T.; Tomioka, E.; Kojima, I.; Kuriki, T. Application of branching enzyme in starch processing (2010), Biocatal. Biotransform., 28, 60-63.
[Vu 2008] Vu, N.T.; Shimada, H.; Kakuta, Y.; Nakashima, T.; Ida, H.; Omori, T.; Nishi, A.; Satoh, H.; Kimura, M. Biochemical and crystallographic characterization of the starch branching enzyme I (BEI) from Oryza sativa L (2008), Biosci. Biotechnol. Biochem., 72, 2858-2866.
[Akasaka 2009] Akasaka, T.; Vu, N.T.; Chaen, K.; Nishi, A.; Satoh, H.; Ida, H.; Omori, T.; Kimura, M. The action of rice branching enzyme I (BEI) on starches (2009), Biosci. Biotechnol. Biochem., 73, 2516-2518.
[Le 2009] Le, Q.; Lee, C.; Kim, Y.; Lee, S.; Zhang, R.; Withers, S.; Kim, Y.; Auh, J.; Park, K. Amylolytically-resistant tapioca starch modified by combined treatment of branching enzyme and maltogenic amylase (2009), Carbohydr. Polym., 75, 9-14.
[Choi 2009a] Choi, S.S.; Danielewska-Nikiel, B.; Kojima, I.; Takata, H. Safety evaluation of 1,4-alpha-glucan branching enzymes from Bacillus stearothermophilus and Aquifex aeolicus expressed in Bacillus subtilis (2009), Food Chem. Toxicol., 47, 2044-2051.
[Kim 2008] Kim, E.; Ryu, S.; Bae, H.; Huong, N.; Lee, S. Biochemical characterisation of a glycogen branching enzyme from Streptococcus mutans: Enzymatic modification of starch (2008), Food Chem., 110, 979-984.
[Ko 2009] Ko, Y.T.; Chung, P.S.; Shih, Y.C.; Chang, J.W. Cloning, characterization, and expression of mungbean (Vigna radiata L.) starch branching enzyme II cDNA in Escherichia coli (2009), J. Agric. Food Chem., 57, 871-879.
[Ko 2008] Ko, Y.; Chang, J.; Lai, C.; Chen, M.; Chang, J. Identification of a starch-branching enzyme and coexisting starch biosynthetic enzymes from partially purified mung bean (Vigna radiata L.) fractions (2008), J. Food Biochem., 32, 122-141.
[Lee 2008b] Lee, B.H.; Yoo, Y.H.; Ryu, J.H.; Kim, T.J.; Yoo, S.H. Heterologous expression and characterization of glycogen branching enzyme from Synechocystis sp. PCC6803 (2008), J. Microbiol. Biotechnol., 18, 1386-1392.
[Yoon 2008] Yoon, S.A.; Ryu, S.I.; Lee, S.B.; Moon, T.W. Purification and characterization of branching specificity of a novel extracellular amylolytic enzyme from marine hyperthermophilic Rhodothermus marinus (2008), J. Microbiol. Biotechnol., 18, 457-464.
[Van Der Vlist 2008] Van Der Vlist, J.; Reixach, M.; Van Der Maarel, M.; Dijkhuizen, L.; Schouten, A.; Loos, K. Synthesis of branched polyglucans by the tandem action of potato phosphorylase and deinococcus geothermalis glycogen branching enzyme (2008), Macromol. Rapid Commun., 29, 1293-1297.
[Xu 2008] Xu, Y.; Yang, M.; Sun, J.; Qian, J.; Zhang, D.; Sun, Y.; Ma, L.; Zhu, C. Glycogen branching enzyme: a novel deltamethrin resistance-associated gene from Culex pipiens pallens (2008), Parasitol. Res., 103, 449-458.
[Sawada 2009] Sawada, T.; Francisco, P.B.; Aihara, S.; Utsumi, Y.; Yoshida, M.; Oyama, Y.; Tsuzuki, M.; Satoh, H.; Nakamura, Y. Chlorella starch branching enzyme II (BEII) can complement the function of BEIIb in rice endosperm (2009), Plant Cell Physiol., 50, 1062-1074.
[Choi 2009b] Choi, S.S.; Danielewska-Nikiel, B.; Ohdan, K.; Kojima, I.; Takata, H.; Kuriki, T. Safety evaluation of highly-branched cyclic dextrin and a 1,4-alpha-glucan branching enzyme from Bacillus stearothermophilus (2009), Regul. Toxicol. Pharmacol., 55, 281-290.
[Mukerjea 2010] Mukerjea, R.; Falconer, D.J.; Yoon, S.H.; Robyt, J.F. Large-scale isolation, fractionation, and purification of soluble starch-synthesizing enzymes: starch synthase and branching enzyme from potato tubers (2010), Carbohydr. Res., 345, 1555-1563.
[Pal 2010] Pal, K.; Kumar, S.; Sharma, S.; Garg, S.K.; Alam, M.S.; Xu, H.E.; Agrawal, P.; Swaminathan, K. Crystal structure of full-length Mycobacterium tuberculosis H37Rv glycogen branching enzyme: insights of N-terminal beta-sandwich in substrate specificity and enzymatic activity (2010), J. Biol. Chem., 285, 20897-20903.
[Santos 2011] Santos, C.; Tonoli, C.; Trindade, D.; Betzel, C.; Takata, H.; Kuriki, T.; Kanai, T.; Imanaka, T.; Arni, R.; Murakami, M. Structural basis for branching-enzyme activity of glycoside hydrolase family 57: Structure and stability studies of a novel branching enzyme from the hyperthermophilic archaeon Thermococcus kodakaraensis KOD1 (2011), Proteins, 79, 547-557.
[Sawada 2014] Sawada, T.; Nakamura, Y.; Ohdan, T.; Saitoh, A.; Francisco, P.B.; Suzuki, E.; Fujita, N.; Shimonaga, T.; Fujiwara, S.; Tsuzuki, M.; Colleoni, C.; Ball, S. Diversity of reaction characteristics of glucan branching enzymes and the fine structure of alpha-glucan from various sources (2014), Arch. Biochem. Biophys., 562, 9-21.
[Jensen 2013] Jensen, S.; Larsen, F.; Bandsholm, O.; Blennow, A. Stabilization of semi-solid-state starch by branching enzyme-assisted chain-transfer catalysis at extreme substrate concentration (2013), Biochem. Eng. J., 72, 1-10.
[Feng 2015] Feng, L.; Fawaz, R.; Hovde, S.; Gilbert, L.; Chiou, J.; Geiger, J.H. Crystal structures of Escherichia coli branching enzyme in complex with linear oligosaccharides (2015), Biochemistry, 54, 6207-6218.
[Suzuki 2015] Suzuki, R.; Koide, K.; Hayashi, M.; Suzuki, T.; Sawada, T.; Ohdan, T.; Takahashi, H.; Nakamura, Y.; Fujita, N.; Suzuki, E. Functional characterization of three (GH13) branching enzymes involved in cyanobacterial starch biosynthesis from Cyanobacterium sp. NBRC 102756 (2015), Biochim. Biophys. Acta, 1854, 476-484.
[Brummell 2015] Brummell, D.A.; Watson, L.M.; Zhou, J.; McKenzie, M.J.; Hallett, I.C.; Simmons, L.; Carpenter, M.; Timmerman-Vaughan, G.M. Overexpression of STARCH BRANCHING ENZYME II increases short-chain branching of amylopectin and alters the physicochemical properties of starch from potato tuber (2015), BMC Biotechnol., 15, 28.
[Jo 2015] Jo, H.J.; Park, S.; Jeong, H.G.; Kim, J.W.; Park, J.T. Vibrio vulnificus glycogen branching enzyme preferentially transfers very short chains: N1 domain determines the chain length transferred (2015), FEBS Lett., 589, 1089-1094.
[Wu 2014] Wu, S.; Liu, Y.; Yan, Q.; Jiang, Z. Gene cloning, functional expression and characterisation of a novel glycogen branching enzyme from Rhizomucor miehei and its application in wheat breadmaking (2014), Food Chem., 159, 85-94.
[Makhmoudova 2014] Makhmoudova, A.; Williams, D.; Brewer, D.; Massey, S.; Patterson, J.; Silva, A.; Vassall, K.A.; Liu, F.; Subedi, S.; Harauz, G.; Siu, K.W.; Tetlow, I.J.; Emes, M.J. Identification of multiple phosphorylation sites on maize endosperm starch branching enzyme IIb, a key enzyme in amylopectin biosynthesis (2014), J. Biol. Chem., 289, 9233-9246.
[Dkhar 2015] Dkhar, H.K.; Gopalsamy, A.; Loharch, S.; Kaur, A.; Bhutani, I.; Saminathan, K.; Bhagyaraj, E.; Chandra, V.; Swaminathan, K.; Agrawal, P.; Parkesh, R.; Gupta, P. Discovery of Mycobacterium tuberculosis alpha-1,4-glucan branching enzyme (GlgB) inhibitors by structure- and ligand-based virtual screening (2015), J. Biol. Chem., 290, 76-89.
[Boyer 2016] Boyer, L.; Roussel, X.; Courseaux, A.; Ndjindji, O.; Lancelon-Pin, C.; Putaux, J.; Tetlow, I.; Emes, M.; Pontoire, B.; D Hulst, C.; Wattebled, F. Expression of Escherichia coli glycogen branching enzyme in an Arabidopsis mutant devoid of endogenous starch branching enzymes induces the synthesis of starch-like polyglucans (2016), Plant Cell Environ., 39, 1432-1447.
[Nakamura 2014] Nakamura, Y.; Aihara, S.; Crofts, N.; Sawada, T.; Fujita, N. In vitro studies of enzymatic properties of starch synthases and interactions between starch synthase I and starch branching enzymes from rice (2014), Plant Sci., 224, 1-8.
[Zhao 2015] Zhao, Y.; Li, N.; Li, B.; Li, Z.; Xie, G.; Zhang, J. Reduced expression of starch branching enzyme IIa and IIb in maize endosperm by RNAi constructs greatly increases the amylose content in kernel with nearly normal morphology (2015), Planta, 241, 449-461.
[Li 2015] Li, C.; Wu, A.; Go, R.; Malouf, J.; Turner, M.; Malde, A.; Mark, A.; Gilbert, R. The characterization of modified starch branching enzymes: toward the control of starch chain-length distributions (2015), PLoS ONE, 10, e0125507.
[Brust 2014] Brust, H.; Lehmann, T.; DHulst, C.; Fettke, J. Analysis of the functional interaction of Arabidopsis starch synthase and branching enzyme isoforms reveals that the cooperative action of SSI and BEs results in glucans with polymodal chain length distribution similar to amylopectin (2014), PLoS ONE, 9, e102364.
[Wang 2015] Wang, X.; Ma, J.; Wang, C.; Zhang, L.; Wang, J.; Liu, Y.; Qi, P.; Wei, Y.; Zheng, Y.; Jiang, Q. Characterization of starch branching enzyme I (SBE I) gene in two Triticum monococcum accessions with different starch content (2015), Starch Staerke, 67, 663-672.
[Fan 2016] Fan, Q.; Xie, Z.; Zhan, J.; Chen, H.; Tian, Y. A glycogen branching enzyme from Thermomonospora curvata: characterization and its action on maize starch (2016), Starch Staerke, 68, 355-364.
[Na 2017] Na, S.; Park, M.; Jo, I.; Cha, J.; Ha, N. Structural basis for the transglycosylase activity of a GH57-type glycogen branching enzyme from Pyrococcus horikoshii (2017), Biochem. Biophys. Res. Commun., 484, 850-856 .
[Ban 2020a] Ban, X.; Li, C.; Zhang, Y.; Gu, Z.; Cheng, L.; Hong, Y.; Li, Z. Importance of C-terminal extension in thermophilic 1,4-alpha-glucan branching enzyme from Geobacillus thermoglucosidans STB02 (2020), Appl. Biochem. Biotechnol., 190, 1010-1022 .
[Li 2016] Li, W.; Li, C.; Gu, Z.; Qiu, Y.; Cheng, L.; Hong, Y.; Li, Z. Retrogradation behavior of corn starch treated with 1,4-alpha-glucan branching enzyme (2016), Food Chem., 203, 308-313 .
[Ban 2020b] Ban, X.; Wu, J.; Kaustubh, B.; Lahiri, P.; Dhoble, A.S.; Gu, Z.; Li, C.; Cheng, L.; Hong, Y.; Tong, Y.; Li, Z. Additional salt bridges improve the thermostability of 1,4-alpha-glucan branching enzyme (2020), Food Chem., 316, 126348 .
[Xu 2016] Xu, Q.; Cao, Y.; Ma, X.; Liu, L.; Wu, H.; Song, T.; Xu, H.; Qiao, D.; Cao, Y. Purification and characterization of a novel glycogen branching enzyme from Paenibacillus sp. SSG-1 and its application in wheat bread making (2016), Food Sci. Technol. Res., 22, 655-664 .
[Park 2019] Park, I.; Park, M.; Yoon, N.; Cha, J. Comparison of the structural properties and nutritional fraction of corn starch treated with thermophilic GH13 and GH57 alpha-glucan branching enzymes (2019), Foods, 8, 452 .
[Wang 2018] Wang, L.; Liu, Q.; Hu, J.; Asenso, J.; Wise, M.J.; Wu, X.; Ma, C.; Chen, X.; Yang, J.; Tang, D. Structure and evolution of glycogen branching enzyme N-termini from bacteria (2018), Front. Microbiol., 9, 3354 .
[Ban 2017] Ban, X.; Dhoble, A.S.; Li, C.; Zhang, Y.; Gu, Z.; Cheng, L.; Hong, Y.; Li, Z. Potassium and sodium ions enhance the activity and thermostability of 1,4-alpha-glucan branching enzyme from Geobacillus thermoglucosidasius in the presence of glycerol (2017), Int. J. Biol. Macromol., 102, 712-717 .
[Ban 2018] Ban, X.; Liu, Y.; Zhang, Y.; Gu, Z.; Li, C.; Cheng, L.; Hong, Y.; Dhoble, A.S.; Li, Z. Thermostabilization of a thermophilic 1,4-alpha-glucan branching enzyme through C-terminal truncation (2018), Int. J. Biol. Macromol., 107, 1510-1518 .
[Xin 2019] Xin, C.; Ban, X.; Gu, Z.; Li, C.; Cheng, L.; Hong, Y.; Li, Z. Non-classical secretion of 1,4-alpha-glucan branching enzymes without signal peptides in Escherichia coli (2019), Int. J. Biol. Macromol., 132, 759-765 .
[Li 2019] Li, L.; Su, L.; Hu, F.; Chen, S.; Wu, J. Recombinant expression and characterization of the glycogen branching enzyme from Vibrio vulnificus and its application in starch modification (2019), Int. J. Biol. Macromol., 155, 987-994 .
[Liu 2017a] Liu, Y.; Li, C.; Gu, Z.; Xin, C.; Cheng, L.; Hong, Y.; Li, Z. Alanine 310 is important for the activity of 1,4-alpha-glucan branching enzyme from Geobacillus thermoglucosidans STB02 (2017), Int. J. Biol. Macromol., 97, 156-163 .
[Liu 2017b] Liu, Y.; Ban, X.; Li, C.; Gu, Z.; Cheng, L.; Hong, Y.; Li, Z. Met349 mutations enhance the activity of 1,4-alpha-glucan branching enzyme from Geobacillus thermoglucosidans STB02 (2017), J. Agric. Food Chem., 65, 5674-5680 .
[Huynh 2019] Huynh, N.; Ou, Q.; Cox, P.; Lill, R.; King-Jones, K. Glycogen branching enzyme controls cellular iron homeostasis via iron regulatory protein 1 and mitoNEET (2019), Nat. Commun., 10, 5463 .
[Mohtar 2016] Mohtar, N.S.; Abdul Rahman, M.B.; Raja Abd Rahman, R.N.; Leow, T.C.; Salleh, A.B.; Mat Isa, M.N. Expression and characterization of thermostable glycogen branching enzyme from Geobacillus mahadia Geo-05 (2016), PeerJ, 4, e2714 .
[Wang 2019] Wang, Z.; Xin, C.; Li, C.; Gu, Z.; Cheng, L.; Hong, Y.; Ban, X.; Li, Z. Expression and characterization of an extremely thermophilic 1,4-alpha-glucan branching enzyme from Rhodothermus obamensis STB05 (2019), Protein Expr. Purif., 164, 105478 .
[Rashid 2016] Rashid, A.M.; Batey, S.F.; Syson, K.; Koliwer-Brandl, H.; Miah, F.; Barclay, J.E.; Findlay, K.C.; Nartowski, K.P.; Khimyak, Y.Z.; Kalscheuer, R.; Bornemann, S. Assembly of alpha-glucan by GlgE and GlgB in Mycobacteria and Streptomycetes (2016), Biochemistry, 55, 3270-3284 .